Ortholog: acetyl-CoA acyltransferase
KEGG ortholog K07509
Symbol: HADHB
EC: 2.3.1.16

Reactions catalysed
2 Acetyl-CoA <=> CoA + Acetoacetyl-CoA (R00238)
Acyl-CoA + Acetyl-CoA <=> CoA + 3-Oxoacyl-CoA (R00391)
Propanoyl-CoA + Acetyl-CoA <=> CoA + 2-Methylacetoacetyl-CoA (R00927)
Acetyl-CoA + Butanoyl-CoA <=> CoA + 3-Oxohexanoyl-CoA (R01177)
Octanoyl-CoA + Acetyl-CoA <=> CoA + 3-Oxodecanoyl-CoA (R03778)
Lauroyl-CoA + Acetyl-CoA <=> CoA + 3-Oxotetradecanoyl-CoA (R03858)
Tetradecanoyl-CoA + Acetyl-CoA <=> CoA + 3-Oxopalmitoyl-CoA (R03991)
Propanoyl-CoA + Chenodeoxycholoyl-CoA <=> CoA + 3alpha,7alpha-Dihydroxy-5beta-cholestanoyl-CoA (R04546)
Decanoyl-CoA + Acetyl-CoA <=> CoA + 3-Oxododecanoyl-CoA (R04742)
Hexanoyl-CoA + Acetyl-CoA <=> CoA + 3-Oxooctanoyl-CoA (R04747)

Pathways
Fatty acid elongation (map00062)
Fatty acid degradation (map00071)
Valine, leucine and isoleucine degradation (map00280)
Metabolic pathways (map01100)
Biosynthesis of secondary metabolites (map01110)
Fatty acid metabolism (map01212)

Modules
Fatty acid elongation in mitochondria (M00085)
beta-Oxidation (M00087)

Diseases
Disorders of mitochondrial fatty-acid oxidation (H00525)
Mitochondrial trifunctional protein deficiency (H01352)

Functional classification
Enzymes > 2. Transferases > 2.3  Acyltransferases > 2.3.1  Transferring groups other than aminoacyl groups > 2.3.1.16  acetyl-CoA C-acyltransferase

Genes in model organisms
Homo sapiens (human): HADHB
Mus musculus (house mouse): Hadhb
Drosophila melanogaster (fruit fly): Mtpbeta
Caenorhabditis elegans (nematode): hadb-1
Rattus norvegicus (rat): Hadhb
Danio rerio (zebrafish): hadhb

Cross-references
GO: 0003988

References
Kamijo T et al. Structural analysis of cDNAs for subunits of human mitochondrial fatty acid beta-oxidation trifunctional protein. Biochem Biophys Res Commun 199:818-25 (1994) PMID:8135828
